Organism: Homo sapiens
Modification: phosphorylation

Substrates and sites (the sources may list a subunit or partner of the modifying enzyme):
1. ABL1: Thr178 [SIGNOR; PMID 23852372]; Thr197 [PhosphoSite]
2. AMOT: Ser175 [PhosphoSite, SIGNOR; PMID 24101513]
3. AMOTL2: Ser159 [PhosphoSite, REACH, SIGNOR; PMID 34404733, 24225952]
4. CDC26: Thr7 [PhosphoSite]
5. CDKN1A: Ser146 [PhosphoSite, REACH, RLIMS-P, SIGNOR, Sparser; PMID 23886938]
6. INCENP: Ser894 [PhosphoSite, RLIMS-P; PMID 27512725]
7. KIF23: Ser716 [PhosphoSite]; Ser814 [PhosphoSite]
8. [this protein]: Ser835 [PhosphoSite]
9. MTF1: Ser152 [SIGNOR; PMID 35027733]
10. PQBP1: Ser247 [PhosphoSite]
11. PRPS1: Ser285 [PhosphoSite, SIGNOR; PMID 34465890]
12. PRPS2: Thr285 [PhosphoSite, SIGNOR; PMID 34465890]
13. RPTOR: Ser606 [PhosphoSite, REACH, Sparser; PMID 32015438, 32664346]
14. SNAI1: Thr203 [PhosphoSite, REACH, SIGNOR, Sparser; PMID 21952048, 24168186, 26831822, 27840647, 29618518, 31275381, 32429232, 33808323]
15. WWTR1: Ser89 [PhosphoSite, SIGNOR, dbPTM; PMID 21808241, 22658639, 18227151]; Ser311 [dbPTM; PMID 18227151]
16. YAP1: Ser61 [HPRD, PhosphoSite, REACH, RLIMS-P, Sparser, dbPTM, phosphoELM; PMID 25180175, 17974916, 18158288, 18669648]; Ser109 [HPRD, PhosphoSite, dbPTM, phosphoELM; PMID 15302935, 17974916, 18158288, 18220336]; Ser127 [HPRD, PhosphoSite, REACH, RLIMS-P, SIGNOR, Sparser, dbPTM, phosphoELM; PMID 21170084, 22658639, 22863277, 24525530, 24976283, 27322327, 29440169, 29487715, 29496737, 29680477, 30139767, 30466467, 31448276, 31627466, 31717606, 32390875, 33270624, 33800464, 17974916, 18158288, 18669648, 20048001]; Ser164 [HPRD, PhosphoSite, dbPTM, phosphoELM; PMID 17974916, 18158288]; Ser381 [PhosphoSite]; Ser397 [HPRD, PhosphoSite, SIGNOR, Sparser, dbPTM, phosphoELM; PMID 20048001, 31717606, 17974916, 18158288]
17. YWHAG: Ser59 [PhosphoSite, SIGNOR; PMID 21118956, 25086053]

Enzyme: LATS2
Protein name: Serine/threonine-protein kinase LATS2